# dual adapter for phosphotyrosine and 3-phosphotyrosine and 3-phosphoinositide
KEGG ortholog K12229
Symbol: DAPP1, BAM32

[Pathways]
B cell receptor signaling pathway (map04662)

[Genes in model organisms]
Homo sapiens (human): DAPP1
Mus musculus (house mouse): Dapp1
Rattus norvegicus (rat): Dapp1
Danio rerio (zebrafish): dapp1

[References]
Dowler S et al. DAPP1: a dual adaptor for phosphotyrosine and 3-phosphoinositides. Biochem J 342 ( Pt 1):7-12 (1999)
Allam A and Marshall AJ. Role of the adaptor proteins Bam32, TAPP1 and TAPP2 in lymphocyte activation. Immunol Lett 97:7-17 (2005) doi:10.1016/j.imlet.2004.09.019
